Reaction: H+ + NADPH + O2 + 2-Acetylpyridine <-> Unknown + H2O + NADP+ (SABIO-RK)

Pseudomonas fluorescens: 4-hydroxyacetophenone monooxygenase (EC 1.14.13.84).
  2-Acetylpyridine + O2 + NADPH + H+ => H2O + NADP+ + Unknown; rate law Michaelis-Menten; recombinant; pH 7.5, 30 °C; concentration(NADPH) 0.00025 M, concentration(2-Acetylpyridine) 0 to 0.012 M, kcat/Km(2-Acetylpyridine) 6500 M^-1 s^-1, Km(2-Acetylpyridine) 0.0012 ± 9e-05 M, kcat 7.8 ± 0.2 s^-1